Ubiquinone biosynthesis in Plasmodium yoelii yoelii

Class: Cofactor biosynthesis

Member: Ubiquinone biosynthesis protein COQ4 homolog, mitochondrial, gene PY05764, UniProt Q7RCL6, EC 4.1.1.130
  a 4-hydroxy-3-methoxy-5-(all-trans-polyprenyl)benzoate + H(+) = a 2-methoxy-6-(all-trans-polyprenyl)phenol + CO2 [RHEA:81179]
  Cofactors: Zn(2+)
  Location: Mitochondrion inner membrane; Peripheral membrane protein; Matrix side
  Function: Lyase that catalyzes the C1-decarboxylation of 4-hydroxy-3-methoxy-5-(all-trans-polyprenyl)benzoic acid into 2-methoxy-6-(all-trans-polyprenyl)phenol during ubiquinone biosynthesis.
  Evidence for the pathway: by sequence model
